Pathway: D-ribose degradation
Organism: Thermoanaerobacter sp. (strain X514)

Class: Carbohydrate metabolism

Sub-pathway: D-ribose 5-phosphate from beta-D-ribopyranose
Step 1 of 2: D-ribose pyranase, gene rbsD (Teth514_0163), UniProt B0K1M3, EC 5.4.99.62
  beta-D-ribopyranose = beta-D-ribofuranose [RHEA:25432]
  Location: Cytoplasm
  Function: Catalyzes the interconversion of beta-pyran and beta-furan forms of D-ribose.
  Evidence for the pathway: by sequence model
